hydrogenase maturation protease
KEGG ortholog K03605
Symbol: hyaD, hybD
EC: 3.4.23.-

[Functional classification]
- KEGG Orthology (KO) > Brite Hierarchies > Protein families: metabolism > Peptidases and inhibitors
- Peptidases and inhibitors > Aspartic peptidases > Family A31: HybD endopeptidase family

[Genes in model organisms]
- Escherichia coli K-12 MG1655: hyaD, hybD

[Cross-references]
- COG: COG0680

[References]
- Menon NK et al. Cloning and sequencing of a putative Escherichia coli [NiFe] hydrogenase-1 operon containing six open reading frames. J Bacteriol 172:1969-77 (1990) PMID:2180913
